Target: HACD1
Organism: Homo sapiens
Identifier: B0YJ81
Protein name: Very-long-chain (3R)-3-hydroxyacyl-CoA dehydratase 1

Regulation collected from pathway and interaction resources:
Binding partners, no direction known: TMEM106C [HuRI, IntAct; PMID 32296183]

Intercellular roles and location: intracellular, transmembrane